ABHD14B (Homo sapiens): relations recorded in HumanCyc
The pairs below are inferred automatically from reactions and complexes. Any citations are for those, not for the pair itself.

ABHD14B catalyses a step that follows the step catalysed by AANAT [PMID 10722724, 13084583, 31478652]; ABHD5 [PMID 31478652]; ACAA1 [PMID 31478652]; ACAT1 [PMID 17371050, 31478652]; ACAT2 [PMID 15733928, 31478652]; ACOT1 [PMID 16940157, 31478652]; ACOT12 [PMID 31478652]; ACOT2 [PMID 16940157, 31478652]; ACOT4 [PMID 16940157, 31478652]; ACOT7 [PMID 31478652]; ACOT8 [PMID 31478652]; ACOT9 [PMID 31478652]; AGPAT1 [PMID 838734, 31478652]; AGPAT2 [PMID 31478652]; AGPAT3 [PMID 31478652]; AGPAT4 [PMID 31478652]; AGPAT5 [PMID 31478652]; ALAS1 [PMID 2095458, 31478652]; ALAS2 [PMID 2095458, 31478652]; AWAT1 [PMID 31478652]; AWAT2 [PMID 31478652]; BAAT [PMID 31478652]; CERS1 [PMID 9872981, 31478652]; CERS2 [PMID 18165233, 20110363, 31478652]; CERS3 [PMID 22038835, 31478652].
ABHD14B catalyses a step that follows the step catalysed by CERS4 [PMID 12912983, 31478652]; CERS5 [PMID 16100120, 31478652]; CERS6 [PMID 15823095, 25295788, 31478652]; CHAT [PMID 31478652]; CLYBL [PMID 24334609, 31478652]; COASY [PMID 11923312, 31478652]; CPT1A [PMID 29425493, 31478652]; CPT1B [PMID 9344464, 31478652]; CPT1C [PMID 31478652]; CPT2 [PMID 1528846, 31478652]; CRAT [PMID 12526798, 31478652]; CROT [PMID 10486279, 31478652]; DGAT1 [PMID 31478652]; DGAT2 [PMID 31478652]; DLAT [PMID 2198287, 31478652]; ELOVL1 [PMID 23689133, 31478652]; ELOVL2 [PMID 12371743, 31478652]; ELOVL4 [PMID 18329855, 31478652]; ELOVL5 [PMID 10970790, 31478652]; ELOVL6 [PMID 11567032, 31478652]; ELOVL7 [PMID 21959040, 31478652]; FAR1 [PMID 15220348, 31478652]; FAR2 [PMID 31478652]; FASN [PMID 7567999, 31478652]; GCAT [PMID 31478652].
ABHD14B catalyses a step that follows the step catalysed by GLYAT [PMID 31478652]; GLYATL1 [PMID 31478652]; GLYATL2 [PMID 31478652]; GNPAT [PMID 9536089, 31478652]; GNPNAT1 [PMID 31478652]; GPAM [PMID 31478652]; GPAT2 [PMID 31478652]; GPAT3 [PMID 31478652]; GPAT4 [PMID 31478652]; HGSNAT [PMID 31478652]; HIBCH [PMID 13457352, 31478652]; HMGCR [PMID 10698924, 31478652]; HMGCS1 [PMID 7913309, 31478652]; HMGCS2 [PMID 7893153, 31478652]; KAT2A [PMID 29211711, 31478652]; LCLAT1 [PMID 31478652]; LPCAT1 [PMID 31478652]; LPCAT2 [PMID 31478652]; LPCAT3 [PMID 31478652]; LPCAT4 [PMID 31478652]; LRAT [PMID 31478652]; MBOAT1 [PMID 31478652]; MBOAT2 [PMID 31478652]; MBOAT7 [PMID 31478652]; MOGAT1 [PMID 31478652].
ABHD14B catalyses a step that follows the step catalysed by MOGAT2 [PMID 31478652]; MOGAT3 [PMID 31478652]; NAA20 [PMID 18570629, 31478652]; NAA25 [PMID 18570629, 31478652]; NAGS [PMID 7126172, 31478652]; NAT1 [PMID 31478652]; NAT2 [PMID 31478652]; NAT8 [PMID 31478652]; NMT1 [PMID 31478652]; NMT2 [PMID 31478652]; SAT1 [PMID 7873553, 31478652]; SAT2 [PMID 31478652]; SOAT1 [PMID 9020103, 9857049, 31478652]; SOAT2 [PMID 9756920, 31478652]; SPTLC1 [PMID 9363775, 31478652]; SPTLC2 [PMID 9363775, 31478652]; SPTLC3 [PMID 9363775, 31478652]; SPTSSA [PMID 9363775, 31478652].
ABHD14B catalyses a step that precedes the step catalysed by AANAT [PMID 10722724, 13084583, 31478652]; ACAA1 [PMID 31478652]; ACACA [PMID 20952656, 31478652]; ACACB [PMID 20952656, 31478652]; ACAT1 [PMID 17371050, 31478652]; ACAT2 [PMID 15733928, 31478652]; ACOT12 [PMID 31478652]; CHAT [PMID 31478652]; CLYBL [PMID 24334609, 31478652]; CPT1A [PMID 29425493, 31478652]; CRAT [PMID 12526798, 31478652]; DLAT [PMID 2198287, 31478652]; F13A1 [PMID 21742792, 31478652]; F13B [PMID 21742792, 31478652]; GCAT [PMID 31478652]; GNPNAT1 [PMID 31478652]; HGSNAT [PMID 31478652]; HMGCS1 [PMID 7913309, 31478652]; HMGCS2 [PMID 7893153, 31478652]; JMJD7 [PMID 29915238, 31478652]; KAT2A [PMID 29211711, 31478652]; LOX [PMID 31478652]; LOXL1 [PMID 31478652]; LOXL2 [PMID 31478652]; LOXL3 [PMID 31478652].
ABHD14B catalyses a step that precedes the step catalysed by LOXL4 [PMID 31478652]; LPCAT1 [PMID 31478652]; LPCAT2 [PMID 31478652]; LRAT [PMID 31478652]; NAA20 [PMID 18570629, 31478652]; NAA25 [PMID 18570629, 31478652]; NAGS [PMID 7126172, 31478652]; NAT1 [PMID 31478652]; NAT2 [PMID 31478652]; NAT8 [PMID 31478652]; SAT1 [PMID 7873553, 31478652]; SAT2 [PMID 31478652]; SLC33A1 [PMID 31478652]; TGM1 [PMID 10196183, 31478652]; TGM2 [PMID 31478652]; TGM3 [PMID 31478652]; TGM4 [PMID 31478652]; TGM5 [PMID 31478652]; TGM6 [PMID 31478652]; TGM7 [PMID 31478652].
ABHD14B controls consumption of coenzyme A(4-) [PMID 31478652].
ABHD14B controls production of acetyl-CoA(4-) [PMID 31478652].